Pathway figure: Metabolic reprogramming in T cell fate and function
Paper: The role of metabolic reprogramming in T cell fate and function. Nikolaos Patsoukis, et al. Curr Trends Immunol. ;17:1-12. PMC5367635, F1
Automatic matches of the figure's words to Homo sapiens gene names (unchecked): IL7R, FAS, TG, CD28, MTOR

Caption: In order for the TCA cycle to function properly, it must be supplied with intermediate metabolites to ensure continuation of its reactions, a process known as anaplerosis. Both, excess of oxaloacetate and acetyl-coA are required for the TCA cycle to continue. Glycolysis can fulfill this requirement by supplying TCA with oxaloacetate and acetyl-coA derived from pyruvate. Moreover, acetyl-coA derived from FAO and ketogenic amino acids can supply the TCA cycle in parallel with pyruvate coming from glycolysis or α-ketoglutarate derived from glutamine. Glycolysis and TCA cycle generate ATP and biosynthetic intermediates. Glucose is necessary not only for glycolysis, but also for the pentose phosphate pathway, which generates intermediates for nucleic acid synthesis and glycolysis and also NADPH. NADPH is a critical co-factor for anabolic reactions such as FA synthesis and also for antioxidant enzymes such as glutathione reductase, and thus important for the maintenance of cellular redox homeostasis. Naïve, resting, Tm and Treg T cells (panel A) depend mainly on OXPHOS, FAO and on either glucose or glutamine to support anaplerosis of the TCA cycle. Tm cells have high spare respiratory capacity and thus are immediately ready for maximal activation upon antigen encounter. In contrast, Teff cells Th1, Th2 and Th17 cells (panel B) depend on high rate of glycolysis and to a lower degree on OXPHOS for maximum energy production and biosynthesis. TG: triglycerides, FAs: fatty acids, FAO: fatty acid oxidation, FAS: fatty acid synthesis, A-CoA: acetyl-coenzyme A, TCA cycle: tricarboxylic acid cycle, PPP: pentose phosphate pathway, OXPHOS: oxidative phosphorylation.
